A drug

Properties
  Formula: C23H26N2O2. HCl
  Exact mass: 398.1761
  Mol weight: 398.92

Efficacy
  Muscarinic acetylcholine receptor antagonist

Pathways of the targets
  Neuroactive ligand-receptor interaction (hsa04080)
  Cholinergic synapse (hsa04725)

Interactions
  Drug interaction

Class
  Neuropsychiatric agent
  DG01491  Muscarinic cholinergic receptor antagonist

This drug is Benzetimide hydrochloride (USAN).
KEGG drug D03087
Also called: Dioxatrine (TN)

Classification
  Drug groups > Neuropsychiatric agent > DG01491  Muscarinic cholinergic receptor antagonist > DG01301  Benzetimide
  Target-based classification of drugs > G Protein-coupled receptors > Rhodopsin family > Acetylcholine (muscarinic) > CHRM

Comment
  Anticholinergic
  Chemical structure group: DG01301

Cross-references
  CAS: 5633-14-7
  PubChem: 17397242
  LigandBox: D03087
  J-GLOBAL: J244.722C
